2-hydroxydocosanoic acid
Sus scrofa, Comparative Toxicogenomics Database, MeSH C060440

Effects on cell and tissue processes:
- [deoxynivalenol affects regulation of cellular metabolic process] which results in decreased abundance of 2-hydroxydocosanoic acid, in Intestinal Mucosa, Cell Line (PMID 35307453)
